Type: protein
Organism: Homo sapiens

Targets:
1. [this protein] is a component of [this protein]/ICE1 (complex). PMID 22195968
2. [this protein] is a component of [this protein]/ICE2 (complex). PMID 22195968

Regulator: ELL
Identifier: P55199
Protein name: RNA polymerase II elongation factor ELL